MetaCyc pathway class: Spermidine Biosynthesis

ModelSEED biochemistry holds 9 reactions in this class.

Broader classes: Amine and Polyamine Biosynthesis

Pathways whose reactions all fall in this class (4):
- arginine dependent acid resistance (1 reactions)
- spermidine biosynthesis I (2 reactions)
- spermidine biosynthesis II (4 reactions)
- spermidine biosynthesis III (4 reactions)